MNXR112800: methaneselenol:NADP+ oxidoreductase

Reaction: methylselenol (MNXM1093360) + 2 NADP(+) (MNXM5) + 2 H2O (WATER) = methylseleninic acid (MNXM19347) + 2 H(+) (MNXM1) + 2 NADPH (MNXM738702)
Mass and charge balanced.
Compounds:
- methylselenol (MNXM1093360; chebi:64685), CH4Se, charge 0, SMILES [H][Se]C([H])([H])[H]
- NADP(+) (MNXM5; chebi:58349), C21H25N7O17P3, charge -3, SMILES NC(=O)C1=CC=C[N+]([C@@H]2O[C@H](COP(=O)([O-])OP(=O)([O-])OC[C@H]3O[C@@H](N4C=NC5=C4N=CN=C5N)[C@H](OP(=O)([O-])[O-])[C@@H]3O)[C@@H](O)[C@H]2O)=C1
- H2O (WATER; mnx:WATER), H2O, charge 0, SMILES [H]O[H]
- methylseleninic acid (MNXM19347; chebi:77012), CH4O2Se, charge 0, SMILES [H]O[Se](=O)C([H])([H])[H]
- H(+) (MNXM1; mnx:PROTON), H, charge 1, SMILES [H+]
- NADPH (MNXM738702; chebi:57783), C21H26N7O17P3, charge -4, SMILES NC(=O)C1=CN([C@@H]2O[C@H](COP(=O)([O-])OP(=O)([O-])OC[C@H]3O[C@@H](N4C=NC5=C4N=CN=C5N)[C@H](OP(=O)([O-])[O-])[C@@H]3O)[C@@H](O)[C@H]2O)C=CC1
EC numbers: 1.8.1.9 (thioredoxin-disulfide reductase (NADPH))

The same reaction in each source database:
- KEGG R09372 (methaneselenol:NADP+ oxidoreductase): 2 NADPH + 2 H+ + Methylselenic acid <=> 2 NADP+ + 2 H2O + Methaneselenol
- ModelSEED rxn16213 (methaneselenol:NADP+ oxidoreductase; R09372): 2 NADPH + 3 H+ + Methylselenic acid = 2 H2O + 2 NADP + Methaneselenol
